Enmetazobactam (USAN/INN)
KEGG drug D12817

Properties:
* Formula: C11H14N4O5S
* Exact mass: 314.0685
* Mol weight: 314.32

Efficacy:
* Antibacterial, Cell wall biosynthesis inhibitor, beta-Lactamase inhibitor

Targets:
* beta-lactamases

Pathways of the targets:
* beta-Lactam resistance (ko01501)

Class:
* Antibacterial
* DG01479  beta-Lactamase inhibitor

Classification:
* Drug groups > Antibacterial > DG01479  beta-Lactamase inhibitor
* Antimicrobials > Antibacterials > Cell wall biosynthesis inhibitor, beta-lactam > beta-Lactamase inhibitor

Cross-references:
* CAS: 1001404-83-6
* PubChem: 497621230
